SNRNP40 (Homo sapiens): relations recorded in Comparative Toxicogenomics Database
Gene-to-gene relations here were derived automatically, often by joining two papers through a shared chemical. They need not mean that one gene acts on the other.

SNRNP40 has its expression controlled by INS [PMID 28628672].
SNRNP40 is affected by (-)-epigallocatechin 3-gallate [PMID 22079256]; 2,2',4,4'-Tetrabromodiphenyl ether [PMID 31675489]; 2,4,6-tribromophenol [PMID 31675489]; 2,4-dibromophenyl 2,4,6-tribromophenyl ether [PMID 31675489]; 3,3',5,5'-tetrabromobisphenol A [PMID 31675489]; 3-isobutyl-1-methyl-7H-xanthine [PMID 28628672]; 4,4'-sulfonyldiphenol [PMID 28628672]; CGP 52608 [PMID 28238834]; benzo[a]pyrene [PMID 27901495]; benzo[a]pyrene diol epoxide I [PMID 20382639]; bisphenol A [PMID 31601247, 31675489]; bisphenol F [PMID 28628672]; caffeine [PMID 35688186]; cisplatin [PMID 27392435]; copper(II) sulfate [PMID 19549813]; decabromodiphenyl ether [PMID 31675489]; dexamethasone [PMID 28628672]; fulvestrant [PMID 31601247]; indometacin [PMID 28628672]; ivermectin [PMID 32959892]; nickel atom [PMID 24768652]; piroxicam [PMID 21858171]; potassium chromate [PMID 22079256]; ribonucleotide; sodium arsenite [PMID 34032870].
SNRNP40 is affected by temozolomide [PMID 31758290]; testosterone [PMID 33359661]; urethane [PMID 28818685].
SNRNP40 is in a complex with RORA.